Caption: Structure and biosynthetic pathway of Kdo2-lipid A in E. coli. The numbers specify the glucosamine ring positions indicate the predominant fatty acid chain lengths found in E. coli lipid A.
Paper: Kdo2-lipid A: structural diversity and impact on immunopharmacology. Xiaoyuan Wang, et al. Biol Rev Camb Philos Soc. 2015 May;90(2):408-427. PMC4402001, F2
Pathway figure: Structure and biosynthetic pathway of Kdo2-lipid A in E
